Organism: Homo sapiens
Source: PhosphoSitePlus regulatory sites

Modified sites with a known effect (4):
- Y94 phosphorylation: SSLPEGYyEEAVPLS | function: molecular association, regulation | protein binding: Src (induced) | note: Src Y529F Src mutant | PMID 9655255
- S277 phosphorylation: AELEKKLsSERPSSD | process: cytoskeletal reorganization | PMID 18577577
- Y451 phosphorylation: TDPEALHyDYIDVEM | function: molecular association, regulation | protein binding: Src (induced) | note: Src Y529F Src mutant | PMID 9655255
- Y453 phosphorylation: PEALHYDyIDVEMSA | function: molecular association, regulation | protein binding: Src (induced) | note: Src Y529F Src mutant | PMID 9655255

Protein: AFAP1 (actin filament associated protein 1)
Protein type: Adaptor/scaffold
UniProt: Q8N556
